Reaction: 14-methyl-3-hydroxy-hexa-decanoyl-ACP (MNXM1091616) = 14-methyl-trans-hexa-dec-2-enoyl-ACP (MNXM1091622) + H2O (WATER)
Not balanced or not checked.
Compounds:
- 14-methyl-3-hydroxy-hexa-decanoyl-ACP (MNXM1091616; biggM:14m3hdACP)
- 14-methyl-trans-hexa-dec-2-enoyl-ACP (MNXM1091622; biggM:14mthdeACP)
- H2O (WATER; mnx:WATER), H2O, charge 0, SMILES [H]O[H]

The same reaction in each source database:
- BiGG: H2O H2O + 14-methyl-trans-hexa-dec-2-enoyl-ACP = 14-methyl-3-hydroxy-hexa-decanoyl-ACP

Names: 14-methyl-3-hydroxy-hexa-decanoyl-ACP hydro-lyase

Source identifiers: BiGG 14M3HDEC
MetaNetX MNXR153799
